Caption: Interaction between genes in Module 2.
Paper: Transcriptional Regulatory Network of GA Floral Induction Pathway in LA Hybrid Lily. Wenqi Li, et al. Int J Mol Sci. 2019 Jun;20(11):2694. PMC6600569, F25
Pathway figure: Interaction between genes in Module 2
